# 2'-deoxymugineic-acid 2'-dioxygenase / mugineic-acid 3-dioxygenase
KEGG ortholog K18054
Symbol: IDS3_2
EC: 1.14.11.24, 1.14.11.25

## Reactions catalysed
* 2'-Deoxymugineic acid + 2-Oxoglutarate + Oxygen <=> Mugineic acid + Succinate + CO2 (R07185)
* Mugineic acid + 2-Oxoglutarate + Oxygen <=> 3-Epihydroxymugineic acid + Succinate + CO2 (R07186)
* 2'-Deoxymugineic acid + 2-Oxoglutarate + Oxygen <=> 3-Epihydroxy-2'-deoxymugineic acid + Succinate + CO2 (R07187)
* 3-Epihydroxy-2'-deoxymugineic acid + 2-Oxoglutarate + Oxygen <=> 3-Epihydroxymugineic acid + Succinate + CO2 (R12826)

## Pathways
* Biosynthesis of various plant secondary metabolites (map00999)
* Metabolic pathways (map01100)
* Biosynthesis of secondary metabolites (map01110)

## Modules
* Mugineic acid biosynthesis, methionine => 3-epihydroxymugineic acid (M00953)

## Functional classification
* Enzymes > 1. Oxidoreductases > 1.14  Acting on paired donors, with incorporation or reduction of molecular oxygen > 1.14.11  With 2-oxoglutarate as one donor, and incorporation of one atom of oxygen into each donor > 1.14.11.24  2'-deoxymugineic-acid 2'-dioxygenase
* Enzymes > 1. Oxidoreductases > 1.14  Acting on paired donors, with incorporation or reduction of molecular oxygen > 1.14.11  With 2-oxoglutarate as one donor, and incorporation of one atom of oxygen into each donor > 1.14.11.25  mugineic-acid 3-dioxygenase

## Genes in model organisms
* Oryza sativa japonica (Japanese rice): 130369635, GA20OX3

## Cross-references
* GO: 0033760 0033761

## References
* Nakanishi H et al. Two dioxygenase genes, Ids3 and Ids2, from Hordeum vulgare are involved in the biosynthesis of mugineic acid family phytosiderophores. Plant Mol Biol 44:199-207 (2000) doi:10.1023/A:1006491521586
